Organism: Rattus norvegicus
Source: PhosphoSitePlus regulatory sites

Modified sites with a known effect (1):
- S65 phosphorylation: NCDLEQQsIVHIVQR | domain ubiquitin | function: ubiquitination; enzymatic activity, induced | protein binding: ubiquitin (induced) | note: RING0/RING1 interface are remodelled, PARK2 is activated by phosphorylation of its N-terminal ubiquitin-like (Ubl) domain and binding of phosphoubiquitin. | PMID 26254304

Protein: Prkn (parkin RBR E3 ubiquitin protein ligase)
Protein type: EC 6.3.2.-; EC 6.3.2.19; Ligase; Translation; Translation regulation; UBIQUITIN LIGASE; Ubiquitin conjugating system; Ubiquitin ligase
UniProt: Q9JK66
